Reaction: Glycine + Succinyl-CoA <-> Coenzyme A + N-Succinyl-glycine (SABIO-RK)

Geobacillus kaustophilus: Acyltransferases (EC 2.3.1), GK0925 (Q5L1H0). Source: Evolution of enzymatic activities in the enolase superfamily: N-succinylamino acid racemase and a new pathway for the irreversible conversion of D- to L-amino acids (PMID 16584181).
  Succinyl-CoA + Glycine => Coenzyme A + N-Succinyl-glycine